Data on one enzyme class from the literature (BRENDA) (part 4 of 6)
Reaction: adenosine 3',5'-cyclic phosphate + H2O = AMP

Tawar, U.; Kotlo, K.; Jain, S.; Shukla, S.; Setty, S.; Danziger, R.S. Renal phosphodiesterase 4B is activated in the Dahl salt-sensitive rat (2008), Hypertension, 51, 762-766.
Organisms: Rattus norvegicus
Natural substrates and products: increased PDE4 activity, specifically phosphodiesterase 4B4 activity, reduces beta-adrenergic signaling in the kidney and contributes to salt-sensitive hypertension in the Dahl salt-sensitive rat
Substrates and products: 3',5'-cAMP + H2O -> 5'-AMP
Inhibitors (-): rolipram
Localisation: cytosol
Source tissue: kidney (the phosphodiesterase 4B4 isoform present in kidney tissue from spontaneously hypertensive rats, hypertensive Dahl salt-sensitive rats, and Dahl salt-resistant rats, phosphodiesterase 4B expression is detected in the renal vasculature, proximal tubules, and distal tubules)
Molecular weight: 62000 Da (unphosphorylated PDE4B4); 66000 Da (phosphorylated PDE4B4)

Chan, A.L.; Huang, H.L.; Chien, H.C.; Chen, C.M.; Lin, C.N.; Ko, W.C. Inhibitory effects of quercetin derivatives on phosphodiesterase isozymes and high-affinity [3H]-rolipram binding in guinea pig tissues (2008), Invest. New Drugs, 26, 417-424.
Organisms: Cavia porcellus
Substrates and products: 3',5'-cAMP + H2O -> 5'-AMP
Inhibitors (-): 4-(3-Butoxy-4-methoxybenzyl)-2-imidazolidinone (Ro20-1724); not inhibited by quercetin-3,7,3',4'-O-tetramethylether; quercetin; quercetin-3,5,7,3',4'-O-pentaacetate; quercetin-3,5,7,3',4'-O-pentamethylether; quercetin-3,7,4'-O-trimethylether (ayanin); quercetin-3-O-methyl-5,7,3',4'-O-tetraacetate; quercetin-3-O-methylether; rolipram
IC50: 0.0023 mM for rolipram (PDE4); 0.0039 mM for quercetin-3-O-methyl-5,7,3',4'-O-tetraacetate (PDE4); 0.0051 mM for quercetin-3,5,7,3',4'-O-pentamethylether (PDE4); 0.0087 mM for 4-(3-Butoxy-4-methoxybenzyl)-2-imidazolidinone (PDE4); 0.0099 mM for quercetin (PDE4); 0.0158 mM for quercetin-3,7,4'-O-trimethylether (PDE4); 0.0185 mM for quercetin-3,5,7,3',4'-O-pentaacetate (PDE4); 0.0285 mM for quercetin-3-O-methylether (PDE4)
Source tissue: lung
Purification: partially purified by Q-Sepharose column chromatography

Maschi, O.; Cero, E.D.; Galli, G.V.; Caruso, D.; Bosisio, E.; DellAgli, M. Inhibition of human cAMP-phosphodiesterase as a mechanism of the spasmolytic effect of Matricaria recutita L (2008), J. Agric. Food Chem., 56, 5015-5020.
Organisms: Homo sapiens
Substrates and products: 3',5'-cAMP + H2O -> 5'-AMP
Inhibitors (-): apigenin; apigenin-7-O-glucoside; chamomile (inhibits cAMP-PDE activity); hyperoside; luteolin; luteolin-7-O-glucoside; not inhibited by alpha-bisabolol, caffeic acid, ferulic acid, quinic acid, rutin, chlorogenic acid, herniarin, and umbelliferone; patuletin-7-O-glucoside
IC50: 0.0013 mM for luteolin; 0.0041 mM for apigenin; 0.0102 mM for apigenin-7-O-glucoside; 0.0118 mM for hyperoside; 0.0149 mM for luteolin-7-O-glucoside; 0.0149 mM for patuletin-7-O-glucoside
Source tissue: blood platelet

Kim, H.S.; Kim, S.M.; Lee, H.J.; Park, S.J.; Lee, K.H. Expression of the cpdA gene, encoding a 3',5'-cyclic AMP (cAMP) phosphodiesterase, is positively regulated by the cAMP-cAMP receptor protein complex (2009), J. Bacteriol., 191, 922-930.
Organisms: Vibrio vulnificus
Substrates and products: 3',5'-cAMP + H2O -> 5'-AMP
Activators (+): expression of cpdA is activated by the cAMP-cAMP receptor protein complex via direct binding to the regulatory region
Cloning: expressed in Escherichia coli

Ivey, F.D.; Demirbas, D.; Allain, C.; Hoffmann, C.S. Development of a fission yeast-based high-throughput screen to identify chemical regulators of cAMP phosphodiesterases (2008), J. Biomol. Screen., 13, 62-71.
Organisms: Mus musculus
Substrates and products: 3',5'-cAMP + H2O -> 5'-AMP
Inhibitors (-): imperatorin (potent PFE4 inhibitor, imperatorin is significantly more active against PDE4B than PDE4A); rolipram (isozyme PDE4A is only partially inhibited by 0.02 mM rolipram, whereas PDE4B is completely inhibited at this concentration)
Cloning: expressed in Schizosaccharomyces pombe

Nishi, A.; Kuroiwa, M.; Miller, D.B.; O'Callaghan, J.P.; Bateup, H.S.; Shuto, T.; Sotogaku, N.; Fukuda, T.; Heintz, N.; Greengard, P.; Snyder, G.L. Distinct roles of PDE4 and PDE10A in the regulation of cAMP/PKA signaling in the striatum (2008), J. Neurosci., 28, 10460-10471.
Organisms: Mus musculus
Natural substrates and products: PDE4 regulates adenosine A2A receptor signaling in striatopallidal neurons
Substrates and products: 3',5'-cAMP + H2O -> 5'-AMP
Inhibitors (-): rolipram (PDE4 inhibitor)
Source tissue: corpus striatum; neuron

Bopp, C.; Hofer, S.; Busch, C.; Spoehr, F.; Weigand, M.A.; Martin, E.; Klein, A. Time-limited hyporesponsiveness to inhaled nitric oxide and pulmonary phosphodiesterase activity in endotoxemic rats (2008), J. Surg. Res., 150, 66-73.
Organisms: Rattus norvegicus
Substrates and products: 3',5'-cGMP + H2O -> 5'-GMP
Inhibitors (-): 8-(4-chlorophenyl)thioguanosine 3',5'-cyclic monophosphate; 8-bromoguanosine 3',5'-cyclic monophosphate
Source tissue: lung

De Arcangelis, V.; Soto, D.; Xiang, Y. Phosphodiesterase 4 and phosphatase 2A differentially regulate cAMP/protein kinase a signaling for cardiac myocyte contraction under stimulation of beta1 adrenergic receptor (2008), Mol. Pharmacol., 74, 1453-1462.
Organisms: Mus musculus
Substrates and products: 3',5'-cAMP + H2O -> 5'-AMP
Activators (+): isoproterenol (PDE4 activity is stimulated with 0.01 mM isoproterenol)
Inhibitors (-): rolipram
Source tissue: cardiac myocyte; heart

Galindo-Tovar, A.; Vargas, M.L.; Kaumann, A.J. Phosphodiesterases PDE3 and PDE4 jointly control the inotropic effects but not chronotropic effects of (-)-CGP12177 despite PDE4-evoked sinoatrial bradycardia in rat atrium (2009), Naunyn Schmiedebergs Arch. Pharmacol., 379, 379-384.
Organisms: Rattus norvegicus
Substrates and products: 3',5'-cAMP + H2O -> 5'-AMP
Inhibitors (-): 3-isobutyl-1-methylxanthine; not inhibited by cilostamide; rolipram
Source tissue: cardiac atrium

Dlaboga, D.; Hajjhussein, H.; ODonnell, J.M. Chronic haloperidol and clozapine produce different patterns of effects on phosphodiesterase-1B, -4B, and -10A expression in rat striatum (2008), Neuropharmacology, 54, 745-754.
Organisms: Rattus norvegicus
Substrates and products: 3',5'-cAMP + H2O -> 5'-AMP
Activators (+): haloperidol (chronic treatment with 20 mg/kg clozapine increases PDE4B2 and PDE4B4 expression by 102 and 71%, respectively); PDE4B1, PDE4B2, PDE4B3, and PDE4B4 are not changed by chronic haloperidol treatment
Localisation: cytosol; membrane
Source tissue: corpus striatum
Molecular weight: 58000 Da (PDE4B4 recombinant protein, SDS-PAGE); 69000 Da (PDE4B2 recombinant protein, SDS-PAGE); 87000 Da (PDE4B1 or PDE4B3 recombinant protein, SDS-PAGE, the 87000 Da band is termed PDE4B1/B3 due to difficulty of resolving it into separate bands using SDS-PAGE)
Cloning: expressed in COS-1 cells

Shakiryanova, D.; Levitan, E.S. Prolonged presynaptic posttetanic cyclic GMP signaling in Drosophila motoneurons (2008), Proc. Natl. Acad. Sci. USA, 105, 13610-13613.
Organisms: Drosophila melanogaster
Substrates and products: 3',5'-cAMP + H2O -> 5'-AMP
Source tissue: motoneuron

Goncalves, R.L.; Lugnier, C.; Keravis, T.; Lopes, M.J.; Fantini, F.A.; Schmitt, M.; Cortes, S.F.; Lemos, V.S. The flavonoid dioclein is a selective inhibitor of cyclic nucleotide phosphodiesterase type 1 (PDE1) and a cGMP-dependent protein kinase (PKG) vasorelaxant in human vascular tissue (2009), Eur. J. Pharmacol., 620, 78-83.
Organisms: Bos taurus
Substrates and products: 3',5'-cAMP + H2O -> 5'-AMP
Inhibitors (-): 8-methoxymethyl-isobutylmethylxanthine (inhibits activated PDE1 and PDE2 isoforms as well as PDE4 and PDE5); dioclein (dioclein is at least 11times more potent in inhibiting calmodulin-activated PDE1 than other PDE types. Among PDE1-PDE5, dioclein is at least 19fold more selective for the activated PDE1 isoform compared to PDE3); rolipram; vinpocetine (inhibitor of activated isoform PDE4)
IC50: 0.0007 mM for rolipram (isoform PDE4, pH and temperature not specified in the publication); 0.0168 mM for dioclein (isoform PDE4, pH and temperature not specified in the publication); 0.131 mM for vinpocetine (isoform PDE4, pH and temperature not specified in the publication)
Source tissue: aortic smooth muscle (isoform PDE4)
Purification: anion exchange chromatography

Togo, S.; Liu, X.; Wang, X.; Sugiura, H.; Kamio, K.; Kawasaki, S.; Kobayashi, T.; Ertl, R.F.; Ahn, Y.; Holz, O.; Magnussen, H.; Fredriksson, K.; Skold, C.M.; Rennard, S.I. PDE4 inhibitors roflumilast and rolipram augment PGE2 inhibition of TGF-beta1-stimulated fibroblasts (2009), Am. J. Physiol. Lung Cell Mol. Physiol., 296, L959-L969.
Organisms: Homo sapiens
Inhibitors (-): roflumilast (roflumilast is approximately 10fold more potent than rolipram); rolipram
Function: malfunction (PDE4 inhibition together with transforming growth factor-beta1 results in augmented PGE2 production together with increased expression of COX mRNA and protein. inhibitors may attenuate fibroblast activities that can lead to fibrosis, PDE4 inhibitors may be particularly effective in the presence of transforming growth factor-beta1-induced fibroblast stimulation)
Source tissue: fetus; HFL-1 cell; lung fibroblast

Guo, J.; Watson, A.; Kempson, J.; Carlsen, M.; Barbosa, J.; Stebbins, K.; Lee, D.; Dodd, J.; Nadler, S.G.; McKinnon, M.; Barrish, J.; Pitts, W.J. Identification of potent pyrimidine inhibitors of phosphodiesterase 7 (PDE7) and their ability to inhibit T cell proliferation (2009), Bioorg. Med. Chem. Lett., 19, 1935-1938.
Organisms: Homo sapiens
Natural substrates and products: 3',5'-cAMP + H2O -> 5'-AMP
Inhibitors (-): ethyl 2-([4-(3-carbamoylpiperazin-1-yl)-6-[4-(dimethylamino)piperidin-1-yl]pyrimidin-2-yl]amino)-4-methyl-1,3-thiazole-5-carboxylate; ethyl 2-([4-[(3,4-dimethoxybenzyl)amino]-6-(piperazin-1-yl)pyrimidin-2-yl]amino)-4-methyl-1,3-thiazole-5-carboxylate; ethyl 2-([4-[4-(dimethylamino)piperidin-1-yl]-6-(4-hydroxypiperidin-1-yl)pyrimidin-2-yl]amino)-4-methyl-1,3-thiazole-5-carboxylate; ethyl 2-([4-[4-(dimethylamino)piperidin-1-yl]-6-(4-methylpiperazin-1-yl)pyrimidin-2-yl]amino)-4-methyl-1,3-thiazole-5-carboxylate; ethyl 2-([4-[4-(dimethylamino)piperidin-1-yl]-6-(morpholin-4-yl)pyrimidin-2-yl]amino)-4-methyl-1,3-thiazole-5-carboxylate; ethyl 2-([4-[4-(dimethylamino)piperidin-1-yl]-6-[3-(hydroxymethyl)piperidin-1-yl]pyrimidin-2-yl]amino)-4-methyl-1,3-thiazole-5-carboxylate; ethyl 2-([7-ethyl-6-[(4-sulfamoylbenzyl)amino]-7H-purin-2-yl]amino)-4-methyl-1,3-thiazole-5-carboxylate; ethyl 2-[[4,6-bis(4-hydroxypiperidin-1-yl)pyrimidin-2-yl]amino]-4-methyl-1,3-thiazole-5-carboxylate; ethyl 2-[[4-[4-[2-(dimethylamino)ethyl]piperazin-1-yl]-6-(4-methylpiperazin-1-yl)pyrimidin-2-yl]amino]-4-methyl-1,3-thiazole-5-carboxylate; ethyl 4-methyl-2-([4-(4-methylpiperazin-1-yl)-6-[methyl(3,4,5-trimethoxybenzyl)amino]pyrimidin-2-yl]amino)-1,3-thiazole-5-carboxylate; ethyl 4-methyl-2-([4-(methylamino)-6-[(4-sulfamoylbenzyl)amino]pyrimidin-2-yl]amino)-1,3-thiazole-5-carboxylate; ethyl 4-methyl-2-([4-(piperazin-1-yl)-6-[(4-sulfamoylbenzyl)amino]pyrimidin-2-yl]amino)-1,3-thiazole-5-carboxylate; ethyl 4-methyl-2-([4-[(4-sulfamoylbenzyl)amino]pyrimidin-2-yl]amino)-1,3-thiazole-5-carboxylate; ethyl 4-methyl-2-([4-[methyl(3,4,5-trimethoxybenzyl)amino]-6-(piperazin-1-yl)pyrimidin-2-yl]amino)-1,3-thiazole-5-carboxylate; ethyl 4-methyl-2-[[4-(piperazin-1-yl)-7-(3,4,5-trimethoxybenzyl)-6,7-dihydro-5H-pyrrolo[2,3-d]pyrimidin-2-yl]amino]-1,3-thiazole-5-carboxylate
IC50: 0.000006 mM for ethyl 4-methyl-2-[[4-(piperazin-1-yl)-7-(3,4,5-trimethoxybenzyl)-6,7-dihydro-5H-pyrrolo[2,3-d]pyrimidin-2-yl]amino]-1,3-thiazole-5-carboxylate (temperature not specified in the publication, in 20 mM Tris-HCl, pH 7.4); 0.00001 mM for ethyl 4-methyl-2-([4-[methyl(3,4,5-trimethoxybenzyl)amino]-6-(piperazin-1-yl)pyrimidin-2-yl]amino)-1,3-thiazole-5-carboxylate (temperature not specified in the publication, in 20 mM Tris-HCl, pH 7.4); 0.00001 mM for ethyl 2-([7-ethyl-6-[(4-sulfamoylbenzyl)amino]-7H-purin-2-yl]amino)-4-methyl-1,3-thiazole-5-carboxylate (temperature not specified in the publication, in 20 mM Tris-HCl, pH 7.4); 0.00001 mM for ethyl 4-methyl-2-([4-(piperazin-1-yl)-6-[(4-sulfamoylbenzyl)amino]pyrimidin-2-yl]amino)-1,3-thiazole-5-carboxylate (temperature not specified in the publication, in 20 mM Tris-HCl, pH 7.4); 0.000031 mM for ethyl 2-([4-[(3,4-dimethoxybenzyl)amino]-6-(piperazin-1-yl)pyrimidin-2-yl]amino)-4-methyl-1,3-thiazole-5-carboxylate (temperature not specified in the publication, in 20 mM Tris-HCl, pH 7.4); 0.000039 mM for ethyl 4-methyl-2-([4-(4-methylpiperazin-1-yl)-6-[methyl(3,4,5-trimethoxybenzyl)amino]pyrimidin-2-yl]amino)-1,3-thiazole-5-carboxylate (temperature not specified in the publication, in 20 mM Tris-HCl, pH 7.4); 0.000056 mM for ethyl 2-[[4-[4-[2-(dimethylamino)ethyl]piperazin-1-yl]-6-(4-methylpiperazin-1-yl)pyrimidin-2-yl]amino]-4-methyl-1,3-thiazole-5-carboxylate (temperature not specified in the publication, in 20 mM Tris-HCl, pH 7.4); 0.000063 mM for ethyl 2-[[4,6-bis(4-hydroxypiperidin-1-yl)pyrimidin-2-yl]amino]-4-methyl-1,3-thiazole-5-carboxylate (temperature not specified in the publication, in 20 mM Tris-HCl, pH 7.4); 0.000076 mM for ethyl 2-([4-[4-(dimethylamino)piperidin-1-yl]-6-(4-hydroxypiperidin-1-yl)pyrimidin-2-yl]amino)-4-methyl-1,3-thiazole-5-carboxylate (temperature not specified in the publication, in 20 mM Tris-HCl, pH 7.4); 0.000082 mM for ethyl 2-([4-(3-carbamoylpiperazin-1-yl)-6-[4-(dimethylamino)piperidin-1-yl]pyrimidin-2-yl]amino)-4-methyl-1,3-thiazole-5-carboxylate (temperature not specified in the publication, in 20 mM Tris-HCl, pH 7.4); 0.000083 mM for ethyl 2-([4-[4-(dimethylamino)piperidin-1-yl]-6-(4-methylpiperazin-1-yl)pyrimidin-2-yl]amino)-4-methyl-1,3-thiazole-5-carboxylate (temperature not specified in the publication, in 20 mM Tris-HCl, pH 7.4); 0.0001 mM for ethyl 4-methyl-2-([4-(methylamino)-6-[(4-sulfamoylbenzyl)amino]pyrimidin-2-yl]amino)-1,3-thiazole-5-carboxylate (temperature not specified in the publication, in 20 mM Tris-HCl, pH 7.4); 0.00012 mM for ethyl 2-([4-[4-(dimethylamino)piperidin-1-yl]-6-[3-(hydroxymethyl)piperidin-1-yl]pyrimidin-2-yl]amino)-4-methyl-1,3-thiazole-5-carboxylate (temperature not specified in the publication, in 20 mM Tris-HCl, pH 7.4); 0.00013 mM for ethyl 2-([4-[4-(dimethylamino)piperidin-1-yl]-6-(morpholin-4-yl)pyrimidin-2-yl]amino)-4-methyl-1,3-thiazole-5-carboxylate (temperature not specified in the publication, in 20 mM Tris-HCl, pH 7.4); 0.00022 mM for ethyl 4-methyl-2-([4-[(4-sulfamoylbenzyl)amino]pyrimidin-2-yl]amino)-1,3-thiazole-5-carboxylate (temperature not specified in the publication, in 20 mM Tris-HCl, pH 7.4)
Source tissue: peripheral blood mononuclear cell

Kagayama, K.; Morimoto, T.; Nagata, S.; Katoh, F.; Zhang, X.; Inoue, N.; Hashino, A.; Kageyama, K.; Shikaura, J.; Niwa, T. Synthesis and biological evaluation of novel phthalazinone derivatives as topically active phosphodiesterase 4 inhibitors (2009), Bioorg. Med. Chem., 17, 6959-6970.
Organisms: Homo sapiens
Natural substrates and products: 3',5'-cAMP + H2O -> 5'-AMP
Inhibitors (-): (4aS,8aR)-4-(3,4-dimethoxyphenyl)-4a,5,8,8a-tetrahydrophthalazin-1(2H)-one; 6-(3,4-dimethoxyphenyl)-2-[4-(morpholinomethyl)benzyl]-4,5-dihydropyridazin-3(2H)-one; cis-(+)-4-(3,4-dimethoxyphenyl)-2-[4-(morpholinomethyl)benzyl]-4a,5,8,8a-tetrahydrophthalazin-1(2H)-one; cis-(+)-4-(3,4-dimethoxyphenyl)-4a,5,8,8a-tetrahydrophthalazin-1(2H)-one; cis-(+/-)-4-(3,4-dimethoxyphenyl)-4a,5,8,8a-tetrahydrophthalazin-1(2H)-one; cis-(-)-4-(3,4-dimethoxyphenyl)-2-[4-(morpholinomethyl)benzyl]-4a,5,8,8a-tetrahydrophthalazin-1(2H)-one; cis-(-)-4-(3,4-dimethoxyphenyl)-4a,5,8,8a-tetrahydrophthalazin-1(2H)-one; cis-2-[(E)-4-(1H-imidazol-1-yl)but-2-enyl]-4-(3,4-dimethoxyphenyl)-4a,5,8,8a-tetrahydrophthalazin-1(2H)-one; cis-2-[2-[2-(1H-imidazol-1-yl)ethoxy]ethyl]-4-(3,4-dimethoxyphenyl)-4a,5,8,8a-tetrahydrophthalazin-1(2H)-one; cis-2-[4-(1,4-dioxa-8-azaspiro[4.5]decan-8-ylmethyl)-benzyl]-4-(3,4-dimethoxyphenyl)-4a,5,8,8a-tetrahydrophthalazin-1(2H)-one; cis-2-[4-[(1H-imidazol-1-yl)methyl]benzyl]-4-(3,4-dimethoxyphenyl)-4a,5,8,8a-tetrahydrophthalazin-1(2H)-one; cis-4-(3,4-dimethoxyphenyl)-2-[2-(morpholinomethyl)benzyl]-4a,5,8,8a-tetrahydrophthalazin-1(2H)-one; cis-4-(3,4-dimethoxyphenyl)-2-[3-(morpholinomethyl)benzyl]-4a,5,8,8a-tetrahydrophthalazin-1(2H)-one; cis-4-(3,4-dimethoxyphenyl)-2-[4-(morpholinomethyl)benzyl]-4a,5,6,7,8,8a-hexahydrophthalazin-1(2H)-one; cis-4-(3,4-dimethoxyphenyl)-2-[4-(morpholinomethyl)benzyl]-4a,5,8,8a-tetrahydrophthalazin-1(2H)-one; cis-4-(3,4-dimethoxyphenyl)-2-[4-(piperidin-1-ylmethyl)benzyl]-4a,5,8,8a-tetrahydrophthalazin-1(2H)-one; cis-4-(3,4-dimethoxyphenyl)-2-[4-[(4-methylpiperazin-1-yl)methyl]benzyl]-4a,5,8,8a-tetrahydrophthalazin-1(2H)-one; cis-4-(3,4-dimethoxyphenyl)-2-[4-[(4-oxopiperidin-1-yl)-methyl]benzyl]-4a,5,8,8a-tetrahydrophthalazin-1(2H)-one; cis-4-(3,4-dimethoxyphenyl)-2-[4-[(dimethylamino)-methyl]benzyl]-4a,5,8,8a-tetrahydrophthalazin-1(2H)-one; cis-5-(3,4-dimethoxyphenyl)-3-[4-(morpholinomethyl)benzyl]-3,4-diazabicyclo[4.1.0]hept-4-en-2-one; cis-5-(3,4-dimethoxyphenyl)-3-[4-(morpholinomethyl)benzyl]-3,4-diazabicyclo[4.2.0]oct-4-en-2-one hydrochloride; N-[3-(1H-imidazol-1-yl)propyl]-2-[cis-4-(3,4-dimethoxyphenyl)-1-oxo-4a,5,8,8a-tetrahydrophthalazin-2(1H)-yl]acetamide; roflumilast; rolipram; zardaverine
IC50: 0.0000003 mM for cis-(+)-4-(3,4-dimethoxyphenyl)-2-[4-(morpholinomethyl)benzyl]-4a,5,8,8a-tetrahydrophthalazin-1(2H)-one (in Tris-HCl (pH 7.6), 100 mM NaCl, 150 mM MgCl2, and 0.5% (w/v) polyethylene glycol 6000, at 30°C); 0.0000004 mM for cis-2-[(E)-4-(1H-imidazol-1-yl)but-2-enyl]-4-(3,4-dimethoxyphenyl)-4a,5,8,8a-tetrahydrophthalazin-1(2H)-one (in Tris-HCl (pH 7.6), 100 mM NaCl, 150 mM MgCl2, and 0.5% (w/v) polyethylene glycol 6000, at 30°C); 0.0000007 mM for cis-2-[4-[(1H-imidazol-1-yl)methyl]benzyl]-4-(3,4-dimethoxyphenyl)-4a,5,8,8a-tetrahydrophthalazin-1(2H)-one (in Tris-HCl (pH 7.6), 100 mM NaCl, 150 mM MgCl2, and 0.5% (w/v) polyethylene glycol 6000, at 30°C); 0.0000009 mM for cis-4-(3,4-dimethoxyphenyl)-2-[4-[(4-oxopiperidin-1-yl)-methyl]benzyl]-4a,5,8,8a-tetrahydrophthalazin-1(2H)-one (in Tris-HCl (pH 7.6), 100 mM NaCl, 150 mM MgCl2, and 0.5% (w/v) polyethylene glycol 6000, at 30°C); 0.0000009 mM for cis-4-(3,4-dimethoxyphenyl)-2-[4-(morpholinomethyl)benzyl]-4a,5,8,8a-tetrahydrophthalazin-1(2H)-one (in Tris-HCl (pH 7.6), 100 mM NaCl, 150 mM MgCl2, and 0.5% (w/v) polyethylene glycol 6000, at 30°C); 0.000001 mM for cis-4-(3,4-dimethoxyphenyl)-2-[4-(morpholinomethyl)benzyl]-4a,5,6,7,8,8a-hexahydrophthalazin-1(2H)-one (in Tris-HCl (pH 7.6), 100 mM NaCl, 150 mM MgCl2, and 0.5% (w/v) polyethylene glycol 6000, at 30°C); 0.0000013 mM for cis-2-[4-(1,4-dioxa-8-azaspiro[4.5]decan-8-ylmethyl)-benzyl]-4-(3,4-dimethoxyphenyl)-4a,5,8,8a-tetrahydrophthalazin-1(2H)-one (in Tris-HCl (pH 7.6), 100 mM NaCl, 150 mM MgCl2, and 0.5% (w/v) polyethylene glycol 6000, at 30°C); 0.0000013 mM for cis-4-(3,4-dimethoxyphenyl)-2-[2-(morpholinomethyl)benzyl]-4a,5,8,8a-tetrahydrophthalazin-1(2H)-one (in Tris-HCl (pH 7.6), 100 mM NaCl, 150 mM MgCl2, and 0.5% (w/v) polyethylene glycol 6000, at 30°C); 0.0000014 mM for cis-4-(3,4-dimethoxyphenyl)-2-[3-(morpholinomethyl)benzyl]-4a,5,8,8a-tetrahydrophthalazin-1(2H)-one (in Tris-HCl (pH 7.6), 100 mM NaCl, 150 mM MgCl2, and 0.5% (w/v) polyethylene glycol 6000, at 30°C); 0.000002 mM for cis-4-(3,4-dimethoxyphenyl)-2-[4-[(4-methylpiperazin-1-yl)methyl]benzyl]-4a,5,8,8a-tetrahydrophthalazin-1(2H)-one (in Tris-HCl (pH 7.6), 100 mM NaCl, 150 mM MgCl2, and 0.5% (w/v) polyethylene glycol 6000, at 30°C); 0.0000052 mM for cis-2-[2-[2-(1H-imidazol-1-yl)ethoxy]ethyl]-4-(3,4-dimethoxyphenyl)-4a,5,8,8a-tetrahydrophthalazin-1(2H)-one (in Tris-HCl (pH 7.6), 100 mM NaCl, 150 mM MgCl2, and 0.5% (w/v) polyethylene glycol 6000, at 30°C); 0.0000082 mM for cis-4-(3,4-dimethoxyphenyl)-2-[4-(piperidin-1-ylmethyl)benzyl]-4a,5,8,8a-tetrahydrophthalazin-1(2H)-one (in Tris-HCl (pH 7.6), 100 mM NaCl, 150 mM MgCl2, and 0.5% (w/v) polyethylene glycol 6000, at 30°C); 0.0000088 mM for cis-(-)-4-(3,4-dimethoxyphenyl)-2-[4-(morpholinomethyl)benzyl]-4a,5,8,8a-tetrahydrophthalazin-1(2H)-one (in Tris-HCl (pH 7.6), 100 mM NaCl, 150 mM MgCl2, and 0.5% (w/v) polyethylene glycol 6000, at 30°C); 0.0000097 mM for cis-4-(3,4-dimethoxyphenyl)-2-[4-[(dimethylamino)-methyl]benzyl]-4a,5,8,8a-tetrahydrophthalazin-1(2H)-one (in Tris-HCl (pH 7.6), 100 mM NaCl, 150 mM MgCl2, and 0.5% (w/v) polyethylene glycol 6000, at 30°C); 0.0000143 mM for N-[3-(1H-imidazol-1-yl)propyl]-2-[cis-4-(3,4-dimethoxyphenyl)-1-oxo-4a,5,8,8a-tetrahydrophthalazin-2(1H)-yl]acetamide (in Tris-HCl (pH 7.6), 100 mM NaCl, 150 mM MgCl2, and 0.5% (w/v) polyethylene glycol 6000, at 30°C); 0.0000164 mM for cis-5-(3,4-dimethoxyphenyl)-3-[4-(morpholinomethyl)benzyl]-3,4-diazabicyclo[4.2.0]oct-4-en-2-one hydrochloride (in Tris-HCl (pH 7.6), 100 mM NaCl, 150 mM MgCl2, and 0.5% (w/v) polyethylene glycol 6000, at 30°C); 0.0000459 mM for cis-5-(3,4-dimethoxyphenyl)-3-[4-(morpholinomethyl)benzyl]-3,4-diazabicyclo[4.1.0]hept-4-en-2-one (in Tris-HCl (pH 7.6), 100 mM NaCl, 150 mM MgCl2, and 0.5% (w/v) polyethylene glycol 6000, at 30°C); 0.000085 mM for (4aS,8aR)-4-(3,4-dimethoxyphenyl)-4a,5,8,8a-tetrahydrophthalazin-1(2H)-one (in Tris-HCl (pH 7.6), 100 mM NaCl, 150 mM MgCl2, and 0.5% (w/v) polyethylene glycol 6000, at 30°C)
Source tissue: acute promyelocytic leukemia cell; HL-60 cell
Cloning: the catalytic domain of human PDE4D is cloned from HL-60 cells and expressed in Escherichia coli JM109 cells

Schafer, P.H.; Parton, A.; Gandhi, A.K.; Capone, L.; Adams, M.; Wu, L.; Bartlett, J.B.; Loveland, M.A.; Gilhar, A.; Cheung, Y.F.; Baillie, G.S.; Houslay, M.D.; Man, H.W.; Muller, G.W.; Stirling, D.I. Apremilast, a cAMP phosphodiesterase-4 inhibitor, demonstrates anti-inflammatory activity in vitro and in a model of psoriasis (2010), Br. J. Pharmacol., 159, 842-855.
Organisms: Homo sapiens
Natural substrates and products: 3',5'-cAMP + H2O -> 5'-AMP
Inhibitors (-): apremilast (CC-10004, i.e. (S)-N-[2-[1-(3-ethoxy-4-methoxyphenyl)-2-methanesulfonylethyl]-1,3-dioxo-2,3-dihydro-1H-isoindol-4-yl]acetamide, oral phosphodiesterase-4 inhibitor, apremilast shows no marked selectivity among PDE4 isozymes)
Ki: 0.000068 mM for apremilast (PDE4 purified from U-937 cells, using 0.001 mM cAMP as substrate, pH and temperature not specified in the publication)
IC50: 0.00002 mM for apremilast (recombinant isoform PDE4A4, using 0.001 mM cAMP as substrate, pH and temperature not specified in the publication); 0.00003 mM for apremilast (recombinant isoform PDE4D3, using 0.001 mM cAMP as substrate, pH and temperature not specified in the publication); 0.000049 mM for apremilast (recombinant isoform PDE4B2, using 0.001 mM cAMP as substrate, pH and temperature not specified in the publication); 0.00005 mM for apremilast (recombinant isoform PDE4C2, using 0.001 mM cAMP as substrate, pH and temperature not specified in the publication); 0.000074 mM for apremilast (PDE4 purified from U-937 cells, using 0.001 mM cAMP as substrate, pH and temperature not specified in the publication)
Source tissue: peripheral blood mononuclear cell; U-937 cell
Purification: gel filtration

Hatzimouratidis, K.; Hatzichristou, D.G. Phosphodiesterase type 5 inhibitors: unmet needs (2009), Curr. Pharm. Des., 15, 3476-3485.
Organisms: Homo sapiens
Inhibitors (-): 3-(1-methyl-7-oxo-3-propyl-4,7-dihydro-1H-pyrazolo[4,3-d]pyrimidin-5-yl)-N-[2-(1-methylpyrrolidin-2-yl)ethyl]-4-propoxybenzenesulfonamide; avanafil; lodenafil; mirodenafil; sildenafil; tadalafil; vardenafil
Application: medicine (PDE5 inhibition is a efficacious oral therapy for erectile dysfunction)

Miwa, T.; Mori, A.; Nakahara, T.; Ishii, K. Intravenously administered phosphodiesterase 4 inhibitors dilate retinal blood vessels in rats (2009), Eur. J. Pharmacol., 602, 112-116.
Organisms: Rattus norvegicus
Inhibitors (-): 4-(3-Butoxy-4-methoxybenzyl)-2-imidazolidinone (Ro-20-1724); rolipram; theophylline (non-selective inhibitor of phosphodiesterases)
Function: physiological function (phosphodiesterase 4 contributes to maintenance of retinal vascular tone)

Lee, F.P.; Shih, C.M.; Shen, H.Y.; Chen, C.M.; Chen, C.M.; Ko, W.C. Ayanin, a non-selective phosphodiesterase 1-4 inhibitor, effectively suppresses ovalbumin-induced airway hyperresponsiveness without affecting xylazine/ketamine-induced anesthesia (2010), Eur. J. Pharmacol., 635, 198-203.
Organisms: Mus musculus
Natural substrates and products: 3',5'-cAMP + H2O -> 5'-AMP
Inhibitors (-): AWD 12-281 (selective PDE4 inhibitor); ayanin (i.e. quercetin-3,7,4'-O-trimethylether, non-selective phosphodiesterase 1-4 inhibitor); cilomilast; Ro 20-1724 (selective PDE4 inhibitor); roflumilast; rolipram (PDE4-selective inhibitor)

Wang, Y.J.; Jiang, Y.L.; Tang, H.F.; Zhao, C.Z.; Chen, J.Q. Zl-n-91, a selective phosphodiesterase 4 inhibitor, suppresses inflammatory response in a COPD-like rat model (2010), Int. Immunopharmacol., 10, 252-258.
Organisms: Rattus norvegicus
Natural substrates and products: 3',5'-cAMP + H2O -> 5'-AMP
Inhibitors (-): dexamethasone (dexmethasone at 0.1 mg/kg inhibits the activity of PDE4); rolipram (rolipram at 0.3 mg/kg inhibits the activity of PDE4); Zl-n-91 (selective PDE4 inhibitor, Zl-n-91 at 0.03, 0.3 or 3 mg/kg dose dependently inhibits PDE4 activity)
Source tissue: lung

Fuchs, E.L.; Brutinel, E.D.; Klem, E.R.; Fehr, A.R.; Yahr, T.L.; Wolfgang, M.C. In vitro and in vivo characterization of the Pseudomonas aeruginosa cAMP phosphodiesterase CpdA required for cAMP homeostasis and virulence factor regulation (2010), J. Bacteriol., 192, 2779-2790.
Organisms: Pseudomonas aeruginosa
Natural substrates and products: 3',5'-cAMP + H2O -> 5'-AMP (CpdA possesses 3',5'-cAMP phosphodiesterase activity in vitro); iron and conserved residues are essential for CpdA activity, the catalytic mechanism for Pseudomonas aeruginosa CpdA utilizes a Fe3+-Fe2+ center
Substrates and products: adenosine 3',5'-cyclic phosphate + H2O -> adenosine 5'-phosphate
Metals and ions: Fe2+ (Fe2+ is required for enzyme activity. The catalytic mechanism for CpdA utilizes a Fe3+-Fe2+ center. Addition of 0.01 mM FeCl2, as a source of Fe2+, results in an 2fold stimulation of CpdA activity); Fe2+ (iron and conserved residues are essential for CpdA activity); the addition of Mg2+, Mn2+, Zn2+, and Ca2+ has no effect on CdpA; no effect on enzyme activity by Mg2+, Mn2+, Zn2+, and Ca2+
Inhibitors (-): alpha-alpha'-dipyridyl (treatment of CpdA with the Fe2+-specific chelator alpha-alpha'-dipyridyl results in a nearly complete loss of activity)
KM: 0.0067 mM for 3',5'-cAMP (the addition of FeCl2 does not significantly influence substrate affinity of CdpA increases the rate of the 5'-AMP production, pH and temperature not specified in the publication)
Function: malfunction (deletion of cpdA results in the accumulation of intracellular cAMP and altered regulation of Pseudomonas aeruginosa virulence traits); malfunction (deletion of cpdA results in the accumulation of intracellular cAMP and altered regulation of Pseudomonas aeruginosa virulence traits. The cpdA mutant has a cAMP-independent small-colony, slow-growth phenotype); physiological function (CpdA is required for cAMP homeostasis and virulence factor regulation, CpdA affects vfr expression and Vfr protein levels and production of virulence factors ExoS, ToxA, and protease IV); physiological function (CpdA possesses 3',5'-cAMP phosphodiesterase activity in vitro and that it utilizes an iron-dependent catalytic mechanism. The cAMP-dependent transcription factor Vfr directly regulates cpdA expression in response to intracellular cAMP accumulation, thus providing a feedback mechanism for controlling cAMP levels and fine-tuning virulence factor expression. CpdA affects vfr expression and Vfr protein levels. CpdA affects production of virulence factors ExoS, ToxA, and protease IV)
Expression: up-regulated (the cAMP-dependent transcription factor Vfr directly activates expression of cpdA in response to elevated intracellular cAMP); up-regulated (cpdA expression is positively regulated by cAMP-Vfr. cAMP-Vfr binds to the cpdA promoter region, suggesting that in vivo, cpdA transcription is directly activated by cAMP-Vfr)
Variants: D63A (the mutant shows less than 0.1% of wild type CpdA activity); H23A (the mutant shows less than 0.1% of wild type CpdA activity); N93A (the mutant shows less than 0.1% of wild type CpdA activity)
Subunits: monomer (1 * 31000 Da, SDS-PAGE)
Molecular weight: 31000 Da (1 * 31000 Da, SDS-PAGE)
pH optimum: 7.6 (assay at)
Temperature optimum: 25 °C (assay at)
Cloning: expressed in Escherichia coli M15(pREP4) cells; gene cpdA, DNA and mino acid sequenc determination and analysis, expression of His-tagged enzyme in Escherichia coli strain M15(pREP4)
Purification: Ni-NTA column chromatography and Sephacryl S-200 gel filtration; recombinant His-tagged enzyme from Escherichia coli strain M15(pREP4) by nickel affinity chromatography

Dodge-Kafka, K.L.; Bauman, A.; Mayer, N.; Henson, E.; Heredia, L.; Ahn, J.; McAvoy, T.; Nairn, A.C.; Kapiloff, M.S. cAMP-stimulated protein phosphatase 2A activity associated with muscle A kinase-anchoring protein (mAKAP) signaling complexes inhibits the phosphorylation and activity of the cAMP-specific phosphodiesterase PDE4D3 (2010), J. Biol. Chem., 285, 11078-11086.
Organisms: Rattus norvegicus
Natural substrates and products: 3',5'-cAMP + H2O -> 5'-AMP
Expression: up-regulated (forskolin treatment alone is unable to stimulate mAKAP-bound PDE4D3 activity significantly in HEK-293 cells, whereas forskolin (0.05 mM) and okadaic acid (0.3 mM) treatment together synergistically increase PDE4D3 activity)
Source tissue: cardiomyocyte
Post-translational modification: phosphoprotein (protein kinase A catalyzes phosphorylation (at Ser-54) and activation of isoform PDE4D3. Protein phosphatase 2A associated with muscle A kinase-anchoring protein complexes promotes PDE4D3 dephosphorylation at Ser-54)
Cloning: expressed in HEK-293 cells

Cashman, J.R.; Voelker, T.; Zhang, H.T.; ODonnell, J.M. Dual inhibitors of phosphodiesterase-4 and serotonin reuptake (2009), J. Med. Chem., 52, 1530-1539.
Organisms: Mus musculus
Natural substrates and products: 3',5'-cAMP + H2O -> 5'-AMP
Inhibitors (-): 4-(3,4-dimethoxy-phenyl)-4a,5,8,8a-tetrahydro-2H-phthalazin-1-one (PDE4 inhibitor, potent inhibitor of isoform PDE4D3); 4-(3,4-dimethoxyphenyl)-2-{5-[(2-{5-[2-(2-fluoro-5-methoxyphenyl)ethyl]tetrahydrofuran-2-yl}ethyl)amino]pentyl}-4a,5,8,8a-tetrahydrophthalazin-1(2H)-one (the dual PDE4 inhibitor/selective serotonin reuptake inhibitor shows potent and selective serotonin reuptake inhibition); rolipram (PDE4 inhibitor)
Ki: 0.000002 mM for 4-(3,4-dimethoxyphenyl)-2-{5-[(2-{5-[2-(2-fluoro-5-methoxyphenyl)ethyl]tetrahydrofuran-2-yl}ethyl)amino]pentyl}-4a,5,8,8a-tetrahydrophthalazin-1(2H)-one (isoform PDE4D3, pH and temperature not specified in the publication)

Enzyme: EC 3.1.4.53: 3',5'-cyclic-AMP phosphodiesterase.
Tawar 2008, Names used: PDE4B; phosphodiesterase 4B
Chan 2008, Names used: PDE4 (cAMP-specific enzyme); phosphodiesterase-4
Maschi 2008, Names used: cAMP-PDE; cAMP-phosphodiesterase
Kim 2009, Protein: cpdA (Q846Z1)
Kim 2009, Names used: 3',5'-cAMP phosphodiesterase; 3',5'-cyclic AMP phosphodiesterase; CpdA
Ivey 2008, Names used: adenosine 3',5'-cyclic monophosphate PDE; cAMP-PDE; PDE4; PDE4A (isozyme); PDE4B (isozyme)
Nishi 2008, Names used: PDE4; phosphodiesterase 4
Bopp 2008, Names used: PDE
De Arcangelis 2008, Names used: PDE4; phosphodiesterase 4
Galindo-Tovar 2009, Names used: PDE4; phosphodiesterase 4
Dlaboga 2008, Names used: PDE4B; PDE4B1 (isozyme); PDE4B2 (isozyme); PDE4B3 (isozyme); PDE4B4 (isozyme); phosphodiesterase-4B
Shakiryanova 2008, Names used: cAMP-specific phosphodiesterase; PDE
Goncalves 2009, Names used: PDE4 (isoform)
Togo 2009, Names used: PDE4; phosphodiesterase 4
Guo 2009, Names used: PDE5; PDE7; phosphodiesterase 7
Kagayama 2009, Names used: PDE4; phosphodiesterase 4
Schafer 2010, Names used: cAMP phosphodiesterase-4; PDE4; PDE4A4 (isoform); PDE4B2 (isoform); PDE4C2 (isoform); PDE4D3 (isoform)
Hatzimouratidis 2009, Names used: PDE5; phosphodiesterase type 5
Miwa 2009, Names used: PDE4; phosphodiesterase 4
Lee 2010, Names used: PDE4; phosphodiesterase 4
Wang 2010, Names used: PDE4; phosphodiesterase 4
Fuchs 2010, Protein: cpdA (D4P095) (cpdA (D4P095): gene cpdA; cpdA (D4P095): strain PAK)
Fuchs 2010, Names used: cAMP phosphodiesterase; CpdA
Dodge-Kafka 2010, Names used: cAMP-specific phosphodiesterase; PDE4D3 (isoform)
Cashman 2009, Names used: PDE4; PDE4D3 (isoform); phosphodiesterase-4